A KEGG ortholog group

[Diseases]
  Osteogenesis imperfecta (H00506)

[Functional classification]
  KEGG Orthology (KO) > Not Included in Pathway or Brite > Unclassified: signaling and cellular processes > Signaling proteins

The ortholog described above: coiled-coil domain-containing protein 134
KEGG ortholog K25417
Symbol: CCDC134

[Genes in model organisms]
  Homo sapiens (human): CCDC134
  Mus musculus (house mouse): Ccdc134
  Caenorhabditis elegans (nematode): F56A8.9
  Rattus norvegicus (rat): Ccdc134
  Danio rerio (zebrafish): ccdc134

[References]
  Huang J et al. Cytokine-like molecule CCDC134 contributes to CD8(+) T-cell effector functions in cancer immunotherapy. Cancer Res 74:5734-45 (2014) doi:10.1158/0008-5472.CAN-13-3132
  Huang J et al. CCDC134, a novel secretory protein, inhibits activation of ERK and JNK, but not p38 MAPK. Cell Mol Life Sci 65:338-49 (2008) doi:10.1007/s00018-007-7448-5
